Molecular Pathways: Extracting Medical Knowledge from High Throughput Genomic Data
Molecular Pathways: Extracting Medical Knowledge from High Throughput Genomic Data. Theodore Goldstein, et al. Clin Cancer Res. ;19(12):3114-3120. PMC3686839, Figure 2

Rings of data depict different measurements about genes or proteins as higher activity (red) or lower activity (blue) compared to normal controls. Pathway illustrates part of the HotLink solution inferred from the TCGA basal and luminal breast tumors with various data available through TCGA including (inner to outer): pathway levels inferred by PARADIGM, Copy number alterations, RNA-Seq RSEM levels, and RPPA data. The outermost ring depicts the patient subtypes. Segments display aggregated levels for samples within each grouping defined by the breast cancer subtype (indicated in the outermost ring).

Possible Homo sapiens genes, matched automatically to the figure's text: MAP3K1, MAP2K4, MAPK14, MAPK8, PTEN, NFKBIA, PIK3R1, JUN, PIK3CA, AKT1, CD19, MYC
